MNXR146324: Ribonucleoside-diphosphate reductase (GDP) (glutaredoxin)

Reaction: GDP + Glutaredoxin (reduced) = dGDP + Glutaredoxin (oxidized) + H2O
Mass and charge balanced.
Compounds:
- GDP (MNXM1103285; chebi:58189), C10H12N5O11P2, charge -3, SMILES NC1=NC2=C(N=CN2[C@@H]2O[C@H](COP(=O)([O-])OP(=O)([O-])[O-])[C@@H](O)[C@H]2O)C(=O)N1
- Glutaredoxin (reduced) (MNXM741333; biggM:grxrd), C6H9NO2S2*2, charge 0, SMILES [*]C(=O)C(CS)NC(=O)C([*])CS
- dGDP (MNXM436; chebi:58595), C10H12N5O10P2, charge -3, SMILES NC1=NC2=C(N=CN2[C@H]2C[C@H](O)[C@@H](COP(=O)([O-])OP(=O)([O-])[O-])O2)C(=O)N1
- Glutaredoxin (oxidized) (MNXM729075; biggM:grxox), C6H7NO2S2*2, charge 0, SMILES [*]C(=O)C1CSSCC([*])C(=O)N1
- H2O (WATER; mnx:WATER), H2O, charge 0, SMILES [H]O[H]

The same reaction in each source database:
- BiGG RNDR2b (Ribonucleoside-diphosphate reductase (GDP) (glutaredoxin)): DGDP C10H12N5O10P2 + Glutaredoxin (oxidized) + H2O H2O = GDP C10H12N5O11P2 + Glutaredoxin (reduced)
